Reaction: H2O + Angiotensin I <-> L-Leucine + Ile-His-Pro-Phe-His + Asp-Arg-Val-Tyr (SABIO-RK)
MetaNetX Reaction: MNXR172337

Mus musculus: meprin A (EC 3.4.24.18).
  Angiotensin I + H2O => Ile-His-Pro-Phe-His + Asp-Arg-Val-Tyr + L-Leucine; rate law Michaelis-Menten; pH 8.7; kcat 0.64 s^-1, Km(Angiotensin I) 0.000552 M, concentration(unknown compound) 1.6e-08 M, kcat/Km(Angiotensin I) 1200 M^-1 s^-1
Also curated for: Mus musculus EC 3.4.24.18 meprin A (PMID 1883833).